MNXR104068: Ferredoxin:NAD oxidoreductase ( 2 protons traslocation)

Reaction: 2 PMF [side 1] + NADH [side 2] + Ferredoxin (oxidized form 4:2) [side 2] = 2 PMF [side 2] + Ferredoxin (reduced form 4:2) [side 2] + NAD(+) [side 2]
Not balanced or not checked. Transport between compartments.
Compounds:
- PMF (MNXM01; mnx:PMF), H, charge 1, SMILES [H+]
- NADH (MNXM10; chebi:57945), C21H27N7O14P2, charge -2, SMILES NC(=O)C1=CN([C@@H]2O[C@H](COP(=O)([O-])OP(=O)([O-])OC[C@H]3O[C@@H](N4C=NC5=C4N=CN=C5N)[C@H](O)[C@@H]3O)[C@@H](O)[C@H]2O)C=CC1
- Ferredoxin (oxidized form 4:2) (MNXM145541; biggM:fdxo_42)
- Ferredoxin (reduced form 4:2) (MNXM145542; biggM:fdxr_42)
- NAD(+) (MNXM8; chebi:57540), C21H26N7O14P2, charge -1, SMILES NC(=O)C1=CC=C[N+]([C@@H]2O[C@H](COP(=O)([O-])OP(=O)([O-])OC[C@H]3O[C@@H](N4C=NC5=C4N=CN=C5N)[C@H](O)[C@@H]3O)[C@@H](O)[C@H]2O)=C1

The same reaction in each source database:
- BiGG RNF (Ferredoxin:NAD oxidoreductase ( 2 protons traslocation)): Nicotinamide adenine dinucleotide - reduced [cytosol] + 2 H+ [extracellular] + Ferredoxin (oxidized form 4:2) [cytosol] = 3 H+ [cytosol] + Nicotinamide adenine dinucleotide [cytosol] + Ferredoxin (reduced form 4:2) [cytosol]
